hsf1 (ZFIN:ZDB-GENE-000616-16)
GO-CAM causal activity model. Organism: Danio rerio.

Annotated activities:
- hsf1 acts causally upstream of or within response to heat [PMID 17134927]
- hsf1 acts causally upstream of or within lens development in camera-type eye [PMID 17134927]
- hsf1 has sequence-specific DNA binding [PMID 17134927]